# Katanin p60 ATPase-containing subunit A-like 2 (gene KATNAL2, UniProt Q8IYT4, HMDBP11802, locus 18q21.1); also called Katanin p60 subunit A-like 2, p60 katanin-like 2

Organism: Homo sapiens
EC: 5.6.1.1
Specific function: Severs microtubules in vitro in an ATP-dependent manner. This activity may promote rapid reorganization of cellular microtubule arrays (By similarity).

## Associated metabolites
Adenosine triphosphate; Water; ADP; Phosphate

## Gene Ontology
Cellular component: microtubule; cytoplasm
Molecular function: ATP binding; microtubule-severing ATPase activity